Rcs Signal Transduction System

Organism: Escherichia coli K-12 MG1655
Source: EcoCyc 27.1

Identifier: PWY0-1493
Synonyms: Rcs phosphorelay
Pathway class: Signal transduction pathways
Evidence: author statement, computational
References: PMID 1943696, 23543719, 25525882, 30782633, 31596659, 31799211, 2404948, 29897834

Summary:
In Escherichia coli K-12, the Rcs (regulator of capsular synthesis) signal transduction pathway is a complex phosphorelay system which functions as an 'envelope stress response system' (ESRS); the Rcs system detects and responds to envelope stress that results from defects or perturbations in the outer membrane and/or peptidoglycan (reviewed in [PMID 28674071]; see also [PMID 27839654]).

Numerous conditions that activate the Rcs phosphorelay have been observed including osmotic and acid shock, dessication and perturbations in the integrity of the cell envelope. The Rcs regulon is large and diverse and includes genes with roles in colanic acid synthesis, acid resistance, cell division, motility and biofilm formation; it also activates transcription of the small regulatory RNA rprA; the Rcs system appears to function as a global regulator controlling cell surface composition in response to changing environments (reviewed in [PMID 20722597]). The Rcs pathway supports survival against the Vibrio cholerae type 6 secretion system (T6SS) effector TseH [PMID 32094588].

The core Rcs phosphorelay (shown here) involves three separate proteins: RcsC, RcsD and RcsB. Phosphate transfer occurs from the hybrid histidine kinase RcsC to RcsD and then to the cytoplasmic transcription factor and global regulator RcsB. Phosphorylated RcsB, either alone or in combination with the auxiliary protein RcsA regulates transcription from a range of genes (for specific details regarding phosphotransfer and regulation please refer to text summaries attached to the individual proteins). The Rcs pathway was initially characterized as a regulator of colanic acid synthesis (as reviewed in [PMID 1943696]).

The outer membrane lipoprotein RcsF detects lipopolysaccharide defects and/or peptidoglycan perturbation and triggers the Rcs system; the inner membrane protein IgaA functions to repress the system. 

Additional reviews: [PMID 16153174, 16427772, 29089936, 29897834, 36892778]

Steps:
1. DNA-binding transcriptional activator RcsB [in] + RcsD-N-phospho-L-histidine [membrane] => RcsD phosphotransferase [membrane] + DNA-binding transcriptional dual regulator RcsB-phosphorylated [in] (EC 2.7.99; RXN0-6509; location: inner membrane (sensu Gram-negative Bacteria))
   no enzyme is linked to this step in the database
2. ATP [cytosol] + histidine kinase RcsC [inner membrane] => ADP [cytosol] + RcsC-N-phospho-L-histidine [inner membrane (sensu Gram-negative Bacteria)] (EC 2.7.13.3; RCSC-RXN)
   no enzyme is linked to this step in the database
3. RcsC-N-phospho-L-histidine [inner membrane (sensu Gram-negative Bacteria)] => RcsC-phospho-L-aspartate [inner membrane] (EC 2.7.99; RXN0-6507; location: inner membrane)
   no enzyme is linked to this step in the database
4. RcsD phosphotransferase [inner membrane] + RcsC-phospho-L-aspartate [inner membrane] => RcsD-N-phospho-L-histidine [inner membrane (sensu Gram-negative Bacteria)] + histidine kinase RcsC [inner membrane] (EC 2.7.99; RXN0-6506; location: inner membrane)
   no enzyme is linked to this step in the database

Genes (3): rcsC, rcsB, rcsD
